# Phenylalanyl-tRNA synthetase complex
Organism: Escherichia coli K-12
Complex Portal accession: CPX-5222
Also called: SYFA/B complex; PheRS complex; phenylalanine-tRNA ligase complex
Assembly: Heterotetramer

Catalyses the esterificaion of phenylalanine to its cognate tRNA with the concomitant hydrolysis of ATP. The activated amino acid is transferred to the 2-OH group of a phenylalanine-accepting tRNA.

Properties: Belongs to the class II family of tRNA synthetases.

Gene Ontology: phenylalanyl-tRNA aminoacylation (GO:0006432); phenylalanine-tRNA ligase complex (GO:0009328); phenylalanine-tRNA ligase activity (GO:0004826); tRNA binding (GO:0000049); ATP binding (GO:0005524)

Components:
- magnesium(2+) (CHEBI:18420), 2 copies
- pheT (Phenylalanine--tRNA ligase beta subunit, UniProt P07395), 2 copies
- pheS (Phenylalanine--tRNA ligase alpha subunit, UniProt P08312), 2 copies

EC: 6.1.1.20
Rhea reactions: RHEA:19413
PDB structures: 3pco
Evidence: physical interaction evidence used in manual assertion (ECO:0000353); intact:EBI-906647
References: PMID 21082706